PRDX4 (peroxiredoxin 4)
Signalling relations curated in SPIKE. Organism: Homo sapiens.

Member of: Peroxiredoxins (family)
Upstream: KDM2B activates (+) PRDX4 by demethylation. By emethylation of the histon H3 attached to the promoter of this gene. [Polytarchou 2008, PMID 18838535]
Interacts with: TBXA2R (IP) [PMID 17644091]; PRDX1 (IP) [PMID 16189514]; H2AX (IP) [PMID 20000738]